# MMRN1
Organism: Homo sapiens
Identifier: Q13201
Protein name: Multimerin-1

Regulation collected from pathway and interaction resources:
- Signalling regulators without a cited paper, each activates MMRN1: HERPUD2, TGFB1 [Wang]; ZAP70 [Cui2007, Wang]
- FOXP3 (Forkhead box protein P3) regulates transcription of MMRN1 [HTRIdb; PMID 20554955]
- SP1 (Transcription factor Sp1) induces transcription of MMRN1 [TRRUST, DoRothEA confidence D; PMID 15631312]

Intercellular roles and location: ecm, extracellular, intracellular, secreted